Biosynthesis of isoindolinone in Stachybotrys chlorohalonata IBT 40285

Organism: Stachybotrys chlorohalonata IBT 40285 (NCBI taxon 1283841)
Biosynthetic class: PKS
Locus: KL659535.1, positions 5661-46200
Annotation: completeness unknown, quality questionable.

Compounds
- isoindolinone: C8H7NO, 133.0528 Da; SMILES C1C2=CC=CC=C2C(=O)N1; database ids pubchem:10199

Genes, in cluster order
- S40285_07604 (KFA69337.1; 259 aa, - strand): hypothetical protein
- S40285_07605 (KFA69338.1; 1086 aa, - strand): hypothetical protein. predicted role: other
- S40285_07606 (KFA69334.1; 377 aa, + strand): hypothetical protein. predicted role: biosynthetic, additional; domains Peptidase_S9
- S40285_07607 (KFA69339.1; 296 aa, - strand): hypothetical protein. predicted role: biosynthetic, additional; domain order PKS_KR
- S40285_07608 (KFA69332.1; 338 aa, + strand): hypothetical protein
- S40285_07609 (KFA69340.1; 269 aa, - strand): hypothetical protein
- S40285_07610 (KFA69333.1; 271 aa, + strand): hypothetical protein. predicted role: biosynthetic, additional
- S40285_10521 (KFA69341.1; 329 aa, - strand): hypothetical protein. predicted role: biosynthetic, additional; domains ubiA
- S40285_07611 (KFA69336.1; 1077 aa, + strand): hypothetical protein. predicted role: biosynthetic; domain order AMP-binding - ACP - TD
- S40285_07612 (KFA69335.1; 2234 aa, + strand): hypothetical protein. predicted role: biosynthetic; domain order PKS_KS(Iterative-KS) - PKS_AT - PKS_DH2 - PP-binding - PP-binding

References: PMID 28678182